Published model iRS1597: Pyrimidine metabolism
Organism: Arabidopsis thaliana
31 reactions and 16 genes.
The model file names no subsystems; reactions are grouped by the subsystem or pathway that their identifiers have in BiGG, VMH, KEGG or MetaCyc, so a group may be only a fragment of its pathway.

- ADP + CTP + H+ <=> ATP + CDP in the cytoplasm. ATP:CDP phosphotransferase, encoded by AT4G23900 or NDPK2.
- CDP + Thioredoxin => H2O + Thioredoxin disulfide + dCDP in the cytoplasm. 2'-Deoxycytidine diphosphate:oxidized-thioredoxin 2'-oxidoreductase, encoded by RNR1 and RNR2A and TSO2.
- NADPH + H+ + Thioredoxin disulfide => NADP+ + Thioredoxin in the cytoplasm. NADPH:oxidized-thioredoxin oxidoreductase, encoded by NTRB.
- UDP + Thioredoxin => H2O + Thioredoxin disulfide + dUDP in the cytoplasm. 2'-Deoxyuridine 5'-diphosphate:oxidized-thioredoxin, encoded by RNR1 and RNR2A and TSO2.
- ADP + H+ + dUDP <=> ATP + dUMP in the cytoplasm. ATP:dUMP phosphotransferase, no gene assigned.
- dTMP + Dihydrofolate <=> 5,10-Methylenetetrahydrofolate + dUMP in the cytoplasm. 5,10-Methylenetetrahydrofolate:dUMP C-methyltransferase, encoded by THY-1.
- ADP + H+ + dUTP <=> ATP + dUDP in the cytoplasm. ATP:dUDP phosphotransferase, encoded by AT4G23900 or NDPK2.
- ADP + H+ + dCDP => ATP + dCMP in the cytoplasm. ATP:dCMP phosphotransferase, encoded by PYR6.
- H2O + H+ + dCMP => NH3 + dUMP in the cytoplasm. dCMP aminohydrolase, encoded by AT3G48540.
- H2O + dCMP => Orthophosphate + Deoxycytidine in the cytoplasm. 2'-Deoxycytidine 5'-monophosphate phosphohydrolase, encoded by AT1G72880 and AT4G14930.
- ADP + 2 H+ + dCMP => ATP + Deoxycytidine in the cytoplasm. ATP:deoxycitidine 5'-phosphotransferase, no gene assigned.
- ADP + H+ + dCTP <=> ATP + dCDP in the cytoplasm. ATP:dCDP phosphotransferase, encoded by AT4G23900 or NDPK2.
- H2O + 2 ATP + L-Glutamine + HCO3- => 2 ADP + Orthophosphate + L-Glutamate + 4 H+ + Carbamoyl phosphate in the mitochondrion. Carbon-dioxide:L-glutamine amido-ligase (ADP-forming,, encoded by CARA.
- CO2 + NH3 + beta-Alanine <=> H2O + 3-Ureidopropionate in the cytoplasm. N-Carbamoyl-beta-alanine amidohydrolase, encoded by BETA-UP.
- H+ + 3-Ureidopropionate <=> H2O + 5,6-Dihydrouracil in the cytoplasm. 5,6-Dihydrouracil amidohydrolase, encoded by PYD2.
- NADPH + H+ + Uracil <=> NADP+ + 5,6-Dihydrouracil in the cytoplasm. 5,6-Dihydrouracil:NADP+ oxidoreductase, no gene assigned.
- NADPH + H+ + Thymine <=> NADP+ + 5,6-Dihydrothymine in the cytoplasm. 5,6-Dihydrothymine:NADP+ oxidoreductase, no gene assigned.
- H+ + 3-Ureidoisobutyrate <=> H2O + 5,6-Dihydrothymine in the cytoplasm. 5,6-Dihydrothymine amidohydrolase, encoded by PYD2.
- H2O2 + Orotate <=> Oxygen + (S)-Dihydroorotate in the cytoplasm. (S)-Dihydroorotate:oxygen oxidoreductase, no gene assigned.
- Orthophosphate + H+ + dTMP => H2O + dTDP in the cytoplasm. dTDP phosphohydrolase, no gene assigned.
- ADP + H+ + dTTP <=> ATP + dTDP in the cytoplasm. ATP:dTDP phosphotransferase, encoded by AT4G23900 or NDPK2.
- Cytosine + alpha-D-Ribose 1-phosphate <=> Orthophosphate + Cytidine in the cytoplasm. Cytidine:orthophosphate alpha-D-ribosyltransferase, no gene assigned.
- dCTP + Cytidine => CMP + H+ + dCDP in the cytoplasm. dCTP:cytidine 5'-phosphotransferase, no gene assigned.
- NH3 + Deoxyuridine => H2O + Deoxycytidine in the cytoplasm. Deoxycytidine aminohydrolase, no gene assigned.
- H2O + 3-Ureidoisobutyrate => CO2 + NH3 + 3-Aminoisobutyric acid in the cytoplasm. 3-Ureidoisobutyrate amidohydrolase, encoded by BETA-UP.
- Orthophosphate + Deoxyuridine <=> Uracil + 2-Deoxy-D-ribose 1-phosphate in the cytoplasm. deoxyuridine:orthophosphate 2-deoxy-D-ribosyltransferase;, no gene assigned.
- Uracil + alpha-D-Ribose 1-phosphate <=> Orthophosphate + Uridine in the cytoplasm. Uridine:phosphate alpha-D-ribosyltransferase, no gene assigned.
- NH3 + Uridine => H2O + Cytidine in the cytoplasm. Cytidine aminohydrolase, encoded by CDA1.
- Uridine + dCTP => H+ + UMP + dCDP in the cytoplasm. dCTP:uridine 5'-phosphotransferase, no gene assigned.
- Diphosphate + H+ + UMP => H2O + UTP in the cytoplasm. Uridine triphosphate pyrophosphohydrolase, encoded by AT4G13720.
- Uracil + D-Ribose 5-phosphate <=> H2O + Pseudouridine 5'-phosphate in the cytoplasm. uracil hydro-lyase (adding D-ribose, no gene assigned.

Genes: AT4G23900, NDPK2, CARA, AT4G13720, BETA-UP, AT3G48540, AT1G72880, AT4G14930, PYR6, CDA1, NTRB, RNR1, RNR2A, TSO2, THY-1, PYD2